# Teclistamab (USAN/INN)
KEGG drug D12177
Also called: Teclistamab (genetical recombination) (JAN); Teclistamab-cqyv; Tecvayli (TN)

## Properties
* Formula: C6383H9847N1695O2003S40
* Exact mass: 143571.9603
* Mol weight: 143660.238
* Type: Peptide Monoclonal antibody, bispecific antibody
* Sequence: (Heavy chain) QLQLQESGPG LVKPSETLSL TCTVSGGSIS SGSYFWGWIR QPPGKGLEWI GSIYYSGITY YNPSLKSRVT ISVDTSKNQF SLKLSSVTAA DTAVYYCARH DGAVAGLFDY WGQGTLVTVS SASTKGPSVF PLAPCSRSTS ESTAALGCLV KDYFPEPVTV SWNSGALTSG VHTFPAVLQS SGLYSLSSVV TVPSSSLGTK TYTCNVDHKP SNTKVDKRVE SKYGPPCPPC PAPEAAGGPS VFLFPPKPKD TLMISRTPEV TCVVVDVSQE DPEVQFNWYV DGVEVHNAKT KPREEQFNST YRVVSVLTVL HQDWLNGKEY KCKVSNKGLP SSIEKTISKA KGQPREPQVY TLPPSQEEMT KNQVSLTCLV KGFYPSDIAV EWESNGQPEN NYKTTPPVLD SDGSFFLYSR LTVDKSRWQE GNVFSCSVMH EALHNHYTQK SLSLSLGK (Light chain) SYVLTQPPSV SVAPGQTARI TCGGNNIGSK SVHWYQQPPG QAPVVVVYDD SDRPSGIPER FSGSNSGNTA TLTISRVEAG DEAVYYCQVW DSSSDHVVFG GGTKLTVLGQ PKAAPSVTLF PPSSEELQAN KATLVCLISD FYPGAVTVAW KGDSSPVKAG VETTTPSKQS NNKYAASSYL SLTPEQWKSH RSYSCQVTHE GSTVEKTVAP TECS (heavy chain) EVQLVESGGG LVQPGGSLRL SCAASGFTFN TYAMNWVRQA PGKGLEWVAR IRSKYNNYAT YYAASVKGRF TISRDDSKNS LYLQMNSLKT EDTAVYYCAR HGNFGNSYVS WFAYWGQGTL VTVSSASTKG PSVFPLAPCS RSTSESTAAL GCLVKDYFPE PVTVSWNSGA LTSGVHTFPA VLQSSGLYSL SSVVTVPSSS LGTKTYTCNV DHKPSNTKVD KRVESKYGPP CPPCPAPEAA GGPSVFLFPP KPKDTLMISR TPEVTCVVVD VSQEDPEVQF NWYVDGVEVH NAKTKPREEQ FNSTYRVVSV LTVLHQDWLN GKEYKCKVSN KGLPSSIEKT ISKAKGQPRE PQVYTLPPSQ EEMTKNQVSL TCLVKGFYPS DIAVEWESNG QPENNYKTTP PVLDSDGSFL LYSKLTVDKS RWQEGNVFSC SVMHEALHNH YTQKSLSLSL GK (light chain) QTVVTQEPSL TVSPGGTVTL TCRSSTGAVT TSNYANWVQQ KPGQAPRGLI GGTNKRAPGT PARFSGSLLG GKAALTLSGV QPEDEAEYYC ALWYSNLWVF GGGTKLTVLG QPKAAPSVTL FPPSSEELQA NKATLVCLIS DFYPGAVTVA WKADSSPVKA GVETTTPSKQ SNNKYAASSY LSLTPEQWKS HRSYSCQVTH EGSTVEKTVA PTECS (Disulfide bridge: H22-H97, H135-L213, H148-H204, H227-h231, H230-h234, H262-H322, H368-H426, h22-h98, h139-l214, h152-h208, h266-h326, h372-h430, L22-L87, L136-L195, l22-l90, l137-l196)

## Efficacy
* Antineoplastic

## Diseases
* Multiple myeloma

## Targets
* TNFRSF17 (BCMA, CD269)
* CD3E

## Pathways of the targets
* Cytokine-cytokine receptor interaction (hsa04060)
* Hematopoietic cell lineage (hsa04640)

## Classification
* Anatomical Therapeutic Chemical (ATC) classification > L ANTINEOPLASTIC AND IMMUNOMODULATING AGENTS > L01 ANTINEOPLASTIC AGENTS > L01F MONOCLONAL ANTIBODIES AND ANTIBODY DRUG CONJUGATES > L01FX Other monoclonal antibodies and antibody drug conjugates > L01FX24 Teclistamab
* USP drug classification > Antineoplastics > Monoclonal Antibody/Antibody-Drug Conjugate > Teclistamab
* Target-based classification of drugs > Cytokines and receptors > Cytokine receptors > Tumor necrosis factor receptors > TNFRSF17 (BCMA, CD269)
* Target-based classification of drugs > Cell surface molecules and ligands > Other cell surface molecules > CD molecules > CD3E
* New drug approvals in the USA [br08319.html] > New molecular entities and new therapeutic biological products
* New drug approvals in Europe [br08329.html] > European public assessment reports (EPAR) authorised medicine
* New drug approvals in the USA, Europe and Japan [br08328.html] > Approval dates by FDA, EMA and PMDA

## Comment
* Treatment of multiple myeloma
* ATC code: L01FX24
* Product: D12177<US>

## Cross-references
* CAS: 2119595-80-9
